Glycogen biosynthesis in Bacillus cereus (strain 03BB102)

Class: Glycan biosynthesis

Member: 1,4-alpha-glucan branching enzyme GlgB, gene glgB (BCA_5002), UniProt C1EX54, EC 2.4.1.18
  Transfers a segment of a (1->4)-alpha-D-glucan chain to a primary hydroxy group in a similar glucan chain.
  Function: Catalyzes the formation of the alpha-1,6-glucosidic linkages in glycogen by scission of a 1,4-alpha-linked oligosaccharide from growing alpha-1,4-glucan chains and the subsequent attachment of the oligosaccharide to the alpha-1,6 position.
  Evidence for the pathway: by sequence model
